bisphenol A (part 23 of 39)
Homo sapiens, Comparative Toxicogenomics Database, MeSH C006780

- [INS protein co-treated with Dexamethasone co-treated with 1-Methyl-3-isobutylxanthine co-treated with Indomethacin co-treated with bisphenol A] results in increased expression of TCEA2 mRNA (PMID 28628672)
- [INS protein co-treated with Dexamethasone co-treated with 1-Methyl-3-isobutylxanthine co-treated with Indomethacin co-treated with bisphenol A] results in increased expression of TCP11L2 mRNA (PMID 28628672)
- [INS protein co-treated with Dexamethasone co-treated with 1-Methyl-3-isobutylxanthine co-treated with Indomethacin co-treated with bisphenol A] results in increased expression of TENT5B mRNA (PMID 28628672)
- [INS protein co-treated with Dexamethasone co-treated with 1-Methyl-3-isobutylxanthine co-treated with Indomethacin co-treated with bisphenol A] results in increased expression of TERF1 mRNA (PMID 28628672)
- [INS protein co-treated with Dexamethasone co-treated with 1-Methyl-3-isobutylxanthine co-treated with Indomethacin co-treated with bisphenol A] results in increased expression of TFE3 mRNA (PMID 28628672)
- [INS protein co-treated with Dexamethasone co-treated with 1-Methyl-3-isobutylxanthine co-treated with Indomethacin co-treated with bisphenol A] results in increased expression of TGFBR2 mRNA (PMID 28628672)
- [INS protein co-treated with Dexamethasone co-treated with 1-Methyl-3-isobutylxanthine co-treated with Indomethacin co-treated with bisphenol A] results in increased expression of THAP1 mRNA (PMID 28628672)
- [INS protein co-treated with Dexamethasone co-treated with 1-Methyl-3-isobutylxanthine co-treated with Indomethacin co-treated with bisphenol A] results in increased expression of THAP3 mRNA (PMID 28628672)
- [INS protein co-treated with Dexamethasone co-treated with 1-Methyl-3-isobutylxanthine co-treated with Indomethacin co-treated with bisphenol A] results in increased expression of THAP7-AS1 mRNA (PMID 28628672)
- [INS protein co-treated with Dexamethasone co-treated with 1-Methyl-3-isobutylxanthine co-treated with Indomethacin co-treated with bisphenol A] results in increased expression of THRA mRNA (PMID 28628672)
- [INS protein co-treated with Dexamethasone co-treated with 1-Methyl-3-isobutylxanthine co-treated with Indomethacin co-treated with bisphenol A] results in increased expression of THYN1 mRNA (PMID 28628672)
- [INS protein co-treated with Dexamethasone co-treated with 1-Methyl-3-isobutylxanthine co-treated with Indomethacin co-treated with bisphenol A] results in increased expression of TICAM1 mRNA (PMID 28628672)
- [INS protein co-treated with Dexamethasone co-treated with 1-Methyl-3-isobutylxanthine co-treated with Indomethacin co-treated with bisphenol A] results in increased expression of TICAM2 mRNA (PMID 28628672)
- [INS protein co-treated with Dexamethasone co-treated with 1-Methyl-3-isobutylxanthine co-treated with Indomethacin co-treated with bisphenol A] results in increased expression of TIGD6 mRNA (PMID 28628672)
- [INS protein co-treated with Dexamethasone co-treated with 1-Methyl-3-isobutylxanthine co-treated with Indomethacin co-treated with bisphenol A] results in increased expression of TIMMDC1 mRNA (PMID 28628672)
- [INS protein co-treated with Dexamethasone co-treated with 1-Methyl-3-isobutylxanthine co-treated with Indomethacin co-treated with bisphenol A] results in increased expression of TIMP3 mRNA (PMID 28628672)
- [INS protein co-treated with Dexamethasone co-treated with 1-Methyl-3-isobutylxanthine co-treated with Indomethacin co-treated with bisphenol A] results in increased expression of TLE3 mRNA (PMID 28628672)
- [INS protein co-treated with Dexamethasone co-treated with 1-Methyl-3-isobutylxanthine co-treated with Indomethacin co-treated with bisphenol A] results in increased expression of TLR3 mRNA (PMID 28628672)
- [INS protein co-treated with Dexamethasone co-treated with 1-Methyl-3-isobutylxanthine co-treated with Indomethacin co-treated with bisphenol A] results in increased expression of TM2D1 mRNA (PMID 28628672)
- [INS protein co-treated with Dexamethasone co-treated with 1-Methyl-3-isobutylxanthine co-treated with Indomethacin co-treated with bisphenol A] results in increased expression of TMBIM4 mRNA (PMID 28628672)
- [INS protein co-treated with Dexamethasone co-treated with 1-Methyl-3-isobutylxanthine co-treated with Indomethacin co-treated with bisphenol A] results in increased expression of TMED10 mRNA (PMID 28628672)
- [INS protein co-treated with Dexamethasone co-treated with 1-Methyl-3-isobutylxanthine co-treated with Indomethacin co-treated with bisphenol A] results in increased expression of TMED9 mRNA (PMID 28628672)
- [INS protein co-treated with Dexamethasone co-treated with 1-Methyl-3-isobutylxanthine co-treated with Indomethacin co-treated with bisphenol A] results in increased expression of TMEM132C mRNA (PMID 28628672)
- [INS protein co-treated with Dexamethasone co-treated with 1-Methyl-3-isobutylxanthine co-treated with Indomethacin co-treated with bisphenol A] results in increased expression of TMEM140 mRNA (PMID 28628672)
- [INS protein co-treated with Dexamethasone co-treated with 1-Methyl-3-isobutylxanthine co-treated with Indomethacin co-treated with bisphenol A] results in increased expression of TMEM185A mRNA (PMID 28628672)
- [INS protein co-treated with Dexamethasone co-treated with 1-Methyl-3-isobutylxanthine co-treated with Indomethacin co-treated with bisphenol A] results in increased expression of TMEM200C mRNA (PMID 28628672)
- [INS protein co-treated with Dexamethasone co-treated with 1-Methyl-3-isobutylxanthine co-treated with Indomethacin co-treated with bisphenol A] results in increased expression of TMEM230 mRNA (PMID 28628672)
- [INS protein co-treated with Dexamethasone co-treated with 1-Methyl-3-isobutylxanthine co-treated with Indomethacin co-treated with bisphenol A] results in increased expression of TMEM245 mRNA (PMID 28628672)
- [INS protein co-treated with Dexamethasone co-treated with 1-Methyl-3-isobutylxanthine co-treated with Indomethacin co-treated with bisphenol A] results in increased expression of TMEM258 mRNA (PMID 28628672)
- [INS protein co-treated with Dexamethasone co-treated with 1-Methyl-3-isobutylxanthine co-treated with Indomethacin co-treated with bisphenol A] results in increased expression of TMEM30B mRNA (PMID 28628672)
- [INS protein co-treated with Dexamethasone co-treated with 1-Methyl-3-isobutylxanthine co-treated with Indomethacin co-treated with bisphenol A] results in increased expression of TMEM38A mRNA (PMID 28628672)
- [INS protein co-treated with Dexamethasone co-treated with 1-Methyl-3-isobutylxanthine co-treated with Indomethacin co-treated with bisphenol A] results in increased expression of TMEM41A mRNA (PMID 28628672)
- [INS protein co-treated with Dexamethasone co-treated with 1-Methyl-3-isobutylxanthine co-treated with Indomethacin co-treated with bisphenol A] results in increased expression of TMEM42 mRNA (PMID 28628672)
- [INS protein co-treated with Dexamethasone co-treated with 1-Methyl-3-isobutylxanthine co-treated with Indomethacin co-treated with bisphenol A] results in increased expression of TMEM50B mRNA (PMID 28628672)
- [INS protein co-treated with Dexamethasone co-treated with 1-Methyl-3-isobutylxanthine co-treated with Indomethacin co-treated with bisphenol A] results in increased expression of TMEM59 mRNA (PMID 28628672)
- [INS protein co-treated with Dexamethasone co-treated with 1-Methyl-3-isobutylxanthine co-treated with Indomethacin co-treated with bisphenol A] results in increased expression of TMEM64 mRNA (PMID 28628672)
- [INS protein co-treated with Dexamethasone co-treated with 1-Methyl-3-isobutylxanthine co-treated with Indomethacin co-treated with bisphenol A] results in increased expression of TMEM86A mRNA (PMID 28628672)
- [INS protein co-treated with Dexamethasone co-treated with 1-Methyl-3-isobutylxanthine co-treated with Indomethacin co-treated with bisphenol A] results in increased expression of TMOD2 mRNA (PMID 28628672)
- [INS protein co-treated with Dexamethasone co-treated with 1-Methyl-3-isobutylxanthine co-treated with Indomethacin co-treated with bisphenol A] results in increased expression of TMSB15A mRNA (PMID 28628672)
- [INS protein co-treated with Dexamethasone co-treated with 1-Methyl-3-isobutylxanthine co-treated with Indomethacin co-treated with bisphenol A] results in increased expression of TNFAIP8 mRNA (PMID 28628672)
- [INS protein co-treated with Dexamethasone co-treated with 1-Methyl-3-isobutylxanthine co-treated with Indomethacin co-treated with bisphenol A] results in increased expression of TNFRSF1A mRNA (PMID 28628672)
- [INS protein co-treated with Dexamethasone co-treated with 1-Methyl-3-isobutylxanthine co-treated with Indomethacin co-treated with bisphenol A] results in increased expression of TNFSF10 mRNA (PMID 28628672)
- [INS protein co-treated with Dexamethasone co-treated with 1-Methyl-3-isobutylxanthine co-treated with Indomethacin co-treated with bisphenol A] results in increased expression of TNFSF12 mRNA (PMID 28628672)
- [INS protein co-treated with Dexamethasone co-treated with 1-Methyl-3-isobutylxanthine co-treated with Indomethacin co-treated with bisphenol A] results in increased expression of TNNC2 mRNA (PMID 28628672)
- [INS protein co-treated with Dexamethasone co-treated with 1-Methyl-3-isobutylxanthine co-treated with Indomethacin co-treated with bisphenol A] results in increased expression of TNNT3 mRNA (PMID 28628672)
- [INS protein co-treated with Dexamethasone co-treated with 1-Methyl-3-isobutylxanthine co-treated with Indomethacin co-treated with bisphenol A] results in increased expression of TOR1AIP1 mRNA (PMID 28628672)
- [INS protein co-treated with Dexamethasone co-treated with 1-Methyl-3-isobutylxanthine co-treated with Indomethacin co-treated with bisphenol A] results in increased expression of TOR4A mRNA (PMID 28628672)
- [INS protein co-treated with Dexamethasone co-treated with 1-Methyl-3-isobutylxanthine co-treated with Indomethacin co-treated with bisphenol A] results in increased expression of TRABD2A mRNA (PMID 28628672)
- [INS protein co-treated with Dexamethasone co-treated with 1-Methyl-3-isobutylxanthine co-treated with Indomethacin co-treated with bisphenol A] results in increased expression of TRAPPC10 mRNA (PMID 28628672)
- [INS protein co-treated with Dexamethasone co-treated with 1-Methyl-3-isobutylxanthine co-treated with Indomethacin co-treated with bisphenol A] results in increased expression of TRAPPC2B mRNA (PMID 28628672)
- [INS protein co-treated with Dexamethasone co-treated with 1-Methyl-3-isobutylxanthine co-treated with Indomethacin co-treated with bisphenol A] results in increased expression of TRAPPC6A mRNA (PMID 28628672)
- [INS protein co-treated with Dexamethasone co-treated with 1-Methyl-3-isobutylxanthine co-treated with Indomethacin co-treated with bisphenol A] results in increased expression of TRAPPC9 mRNA (PMID 28628672)
- [INS protein co-treated with Dexamethasone co-treated with 1-Methyl-3-isobutylxanthine co-treated with Indomethacin co-treated with bisphenol A] results in increased expression of TRIM35 mRNA (PMID 28628672)
- [INS protein co-treated with Dexamethasone co-treated with 1-Methyl-3-isobutylxanthine co-treated with Indomethacin co-treated with bisphenol A] results in increased expression of TRIM4 mRNA (PMID 28628672)
- [INS protein co-treated with Dexamethasone co-treated with 1-Methyl-3-isobutylxanthine co-treated with Indomethacin co-treated with bisphenol A] results in increased expression of TRIM6 mRNA (PMID 28628672)
- [INS protein co-treated with Dexamethasone co-treated with 1-Methyl-3-isobutylxanthine co-treated with Indomethacin co-treated with bisphenol A] results in increased expression of TRIQK mRNA (PMID 28628672)
- [INS protein co-treated with Dexamethasone co-treated with 1-Methyl-3-isobutylxanthine co-treated with Indomethacin co-treated with bisphenol A] results in increased expression of TRMT61A mRNA (PMID 28628672)
- [INS protein co-treated with Dexamethasone co-treated with 1-Methyl-3-isobutylxanthine co-treated with Indomethacin co-treated with bisphenol A] results in increased expression of TSPAN31 mRNA (PMID 28628672)
- [INS protein co-treated with Dexamethasone co-treated with 1-Methyl-3-isobutylxanthine co-treated with Indomethacin co-treated with bisphenol A] results in increased expression of TSPAN3 mRNA (PMID 28628672)
- [INS protein co-treated with Dexamethasone co-treated with 1-Methyl-3-isobutylxanthine co-treated with Indomethacin co-treated with bisphenol A] results in increased expression of TSPAN6 mRNA (PMID 28628672)
- [INS protein co-treated with Dexamethasone co-treated with 1-Methyl-3-isobutylxanthine co-treated with Indomethacin co-treated with bisphenol A] results in increased expression of TUBA8 mRNA (PMID 28628672)
- [INS protein co-treated with Dexamethasone co-treated with 1-Methyl-3-isobutylxanthine co-treated with Indomethacin co-treated with bisphenol A] results in increased expression of TUSC2 mRNA (PMID 28628672)
- [INS protein co-treated with Dexamethasone co-treated with 1-Methyl-3-isobutylxanthine co-treated with Indomethacin co-treated with bisphenol A] results in increased expression of TWIST2 mRNA (PMID 28628672)
- [INS protein co-treated with Dexamethasone co-treated with 1-Methyl-3-isobutylxanthine co-treated with Indomethacin co-treated with bisphenol A] results in increased expression of UBE2D4 mRNA (PMID 28628672)
- [INS protein co-treated with Dexamethasone co-treated with 1-Methyl-3-isobutylxanthine co-treated with Indomethacin co-treated with bisphenol A] results in increased expression of UBE2H mRNA (PMID 28628672)
- [INS protein co-treated with Dexamethasone co-treated with 1-Methyl-3-isobutylxanthine co-treated with Indomethacin co-treated with bisphenol A] results in increased expression of UBR1 mRNA (PMID 28628672)
- [INS protein co-treated with Dexamethasone co-treated with 1-Methyl-3-isobutylxanthine co-treated with Indomethacin co-treated with bisphenol A] results in increased expression of UNC50 mRNA (PMID 28628672)
- [INS protein co-treated with Dexamethasone co-treated with 1-Methyl-3-isobutylxanthine co-treated with Indomethacin co-treated with bisphenol A] results in increased expression of UNC93B1 mRNA (PMID 28628672)
- [INS protein co-treated with Dexamethasone co-treated with 1-Methyl-3-isobutylxanthine co-treated with Indomethacin co-treated with bisphenol A] results in increased expression of USP15 mRNA (PMID 28628672)
- [INS protein co-treated with Dexamethasone co-treated with 1-Methyl-3-isobutylxanthine co-treated with Indomethacin co-treated with bisphenol A] results in increased expression of USP18 mRNA (PMID 28628672)
- [INS protein co-treated with Dexamethasone co-treated with 1-Methyl-3-isobutylxanthine co-treated with Indomethacin co-treated with bisphenol A] results in increased expression of USP30-AS1 mRNA (PMID 28628672)
- [INS protein co-treated with Dexamethasone co-treated with 1-Methyl-3-isobutylxanthine co-treated with Indomethacin co-treated with bisphenol A] results in increased expression of USP39 mRNA (PMID 28628672)
- [INS protein co-treated with Dexamethasone co-treated with 1-Methyl-3-isobutylxanthine co-treated with Indomethacin co-treated with bisphenol A] results in increased expression of USP41P mRNA (PMID 28628672)
- [INS protein co-treated with Dexamethasone co-treated with 1-Methyl-3-isobutylxanthine co-treated with Indomethacin co-treated with bisphenol A] results in increased expression of USP53 mRNA (PMID 28628672)
- [INS protein co-treated with Dexamethasone co-treated with 1-Methyl-3-isobutylxanthine co-treated with Indomethacin co-treated with bisphenol A] results in increased expression of USPL1 mRNA (PMID 28628672)
- [INS protein co-treated with Dexamethasone co-treated with 1-Methyl-3-isobutylxanthine co-treated with Indomethacin co-treated with bisphenol A] results in increased expression of UTP15 mRNA (PMID 28628672)
- [INS protein co-treated with Dexamethasone co-treated with 1-Methyl-3-isobutylxanthine co-treated with Indomethacin co-treated with bisphenol A] results in increased expression of VAMP4 mRNA (PMID 28628672)
- [INS protein co-treated with Dexamethasone co-treated with 1-Methyl-3-isobutylxanthine co-treated with Indomethacin co-treated with bisphenol A] results in increased expression of VCAM1 mRNA (PMID 28628672)
- [INS protein co-treated with Dexamethasone co-treated with 1-Methyl-3-isobutylxanthine co-treated with Indomethacin co-treated with bisphenol A] results in increased expression of VEGFC mRNA (PMID 28628672)
- [INS protein co-treated with Dexamethasone co-treated with 1-Methyl-3-isobutylxanthine co-treated with Indomethacin co-treated with bisphenol A] results in increased expression of VIT mRNA (PMID 28628672)
- [INS protein co-treated with Dexamethasone co-treated with 1-Methyl-3-isobutylxanthine co-treated with Indomethacin co-treated with bisphenol A] results in increased expression of VKORC1 mRNA (PMID 28628672)
- [INS protein co-treated with Dexamethasone co-treated with 1-Methyl-3-isobutylxanthine co-treated with Indomethacin co-treated with bisphenol A] results in increased expression of VPS4B mRNA (PMID 28628672)
- [INS protein co-treated with Dexamethasone co-treated with 1-Methyl-3-isobutylxanthine co-treated with Indomethacin co-treated with bisphenol A] results in increased expression of VSIR mRNA (PMID 28628672)
- [INS protein co-treated with Dexamethasone co-treated with 1-Methyl-3-isobutylxanthine co-treated with Indomethacin co-treated with bisphenol A] results in increased expression of VTN mRNA (PMID 28628672)
- [INS protein co-treated with Dexamethasone co-treated with 1-Methyl-3-isobutylxanthine co-treated with Indomethacin co-treated with bisphenol A] results in increased expression of WASF3 mRNA (PMID 28628672)
- [INS protein co-treated with Dexamethasone co-treated with 1-Methyl-3-isobutylxanthine co-treated with Indomethacin co-treated with bisphenol A] results in increased expression of WBP1 mRNA (PMID 28628672)
- [INS protein co-treated with Dexamethasone co-treated with 1-Methyl-3-isobutylxanthine co-treated with Indomethacin co-treated with bisphenol A] results in increased expression of WDCP mRNA (PMID 28628672)
- [INS protein co-treated with Dexamethasone co-treated with 1-Methyl-3-isobutylxanthine co-treated with Indomethacin co-treated with bisphenol A] results in increased expression of WDFY3-AS2 mRNA (PMID 28628672)
- [INS protein co-treated with Dexamethasone co-treated with 1-Methyl-3-isobutylxanthine co-treated with Indomethacin co-treated with bisphenol A] results in increased expression of WDR19 mRNA (PMID 28628672)
- [INS protein co-treated with Dexamethasone co-treated with 1-Methyl-3-isobutylxanthine co-treated with Indomethacin co-treated with bisphenol A] results in increased expression of WDR83 mRNA (PMID 28628672)
- [INS protein co-treated with Dexamethasone co-treated with 1-Methyl-3-isobutylxanthine co-treated with Indomethacin co-treated with bisphenol A] results in increased expression of WHAMM mRNA (PMID 28628672)
- [INS protein co-treated with Dexamethasone co-treated with 1-Methyl-3-isobutylxanthine co-treated with Indomethacin co-treated with bisphenol A] results in increased expression of WIPF2 mRNA (PMID 28628672)
- [INS protein co-treated with Dexamethasone co-treated with 1-Methyl-3-isobutylxanthine co-treated with Indomethacin co-treated with bisphenol A] results in increased expression of WNT11 mRNA (PMID 28628672)
- [INS protein co-treated with Dexamethasone co-treated with 1-Methyl-3-isobutylxanthine co-treated with Indomethacin co-treated with bisphenol A] results in increased expression of WWOX mRNA (PMID 28628672)
- [INS protein co-treated with Dexamethasone co-treated with 1-Methyl-3-isobutylxanthine co-treated with Indomethacin co-treated with bisphenol A] results in increased expression of XPA mRNA (PMID 28628672)
- [INS protein co-treated with Dexamethasone co-treated with 1-Methyl-3-isobutylxanthine co-treated with Indomethacin co-treated with bisphenol A] results in increased expression of XRCC1 mRNA (PMID 28628672)
- [INS protein co-treated with Dexamethasone co-treated with 1-Methyl-3-isobutylxanthine co-treated with Indomethacin co-treated with bisphenol A] results in increased expression of YIPF1 mRNA (PMID 28628672)
- [INS protein co-treated with Dexamethasone co-treated with 1-Methyl-3-isobutylxanthine co-treated with Indomethacin co-treated with bisphenol A] results in increased expression of YIPF6 mRNA (PMID 28628672)
- [INS protein co-treated with Dexamethasone co-treated with 1-Methyl-3-isobutylxanthine co-treated with Indomethacin co-treated with bisphenol A] results in increased expression of YPEL3 mRNA (PMID 28628672)
- [INS protein co-treated with Dexamethasone co-treated with 1-Methyl-3-isobutylxanthine co-treated with Indomethacin co-treated with bisphenol A] results in increased expression of YTHDF2 mRNA (PMID 28628672)
- [INS protein co-treated with Dexamethasone co-treated with 1-Methyl-3-isobutylxanthine co-treated with Indomethacin co-treated with bisphenol A] results in increased expression of ZAN mRNA (PMID 28628672)
- [INS protein co-treated with Dexamethasone co-treated with 1-Methyl-3-isobutylxanthine co-treated with Indomethacin co-treated with bisphenol A] results in increased expression of ZBTB9 mRNA (PMID 28628672)
- [INS protein co-treated with Dexamethasone co-treated with 1-Methyl-3-isobutylxanthine co-treated with Indomethacin co-treated with bisphenol A] results in increased expression of ZFAND5 mRNA (PMID 28628672)
- [INS protein co-treated with Dexamethasone co-treated with 1-Methyl-3-isobutylxanthine co-treated with Indomethacin co-treated with bisphenol A] results in increased expression of ZFP62 mRNA (PMID 28628672)
- [INS protein co-treated with Dexamethasone co-treated with 1-Methyl-3-isobutylxanthine co-treated with Indomethacin co-treated with bisphenol A] results in increased expression of ZFTRAF1 mRNA (PMID 28628672)
- [INS protein co-treated with Dexamethasone co-treated with 1-Methyl-3-isobutylxanthine co-treated with Indomethacin co-treated with bisphenol A] results in increased expression of ZFYVE1 mRNA (PMID 28628672)
- [INS protein co-treated with Dexamethasone co-treated with 1-Methyl-3-isobutylxanthine co-treated with Indomethacin co-treated with bisphenol A] results in increased expression of ZHX3 mRNA (PMID 28628672)
- [INS protein co-treated with Dexamethasone co-treated with 1-Methyl-3-isobutylxanthine co-treated with Indomethacin co-treated with bisphenol A] results in increased expression of ZMYND12 mRNA (PMID 28628672)
- [INS protein co-treated with Dexamethasone co-treated with 1-Methyl-3-isobutylxanthine co-treated with Indomethacin co-treated with bisphenol A] results in increased expression of ZNF157 mRNA (PMID 28628672)
- [INS protein co-treated with Dexamethasone co-treated with 1-Methyl-3-isobutylxanthine co-treated with Indomethacin co-treated with bisphenol A] results in increased expression of ZNF17 mRNA (PMID 28628672)
- [INS protein co-treated with Dexamethasone co-treated with 1-Methyl-3-isobutylxanthine co-treated with Indomethacin co-treated with bisphenol A] results in increased expression of ZNF248 mRNA (PMID 28628672)
- [INS protein co-treated with Dexamethasone co-treated with 1-Methyl-3-isobutylxanthine co-treated with Indomethacin co-treated with bisphenol A] results in increased expression of ZNF282 mRNA (PMID 28628672)
- [INS protein co-treated with Dexamethasone co-treated with 1-Methyl-3-isobutylxanthine co-treated with Indomethacin co-treated with bisphenol A] results in increased expression of ZNF287 mRNA (PMID 28628672)
- [INS protein co-treated with Dexamethasone co-treated with 1-Methyl-3-isobutylxanthine co-treated with Indomethacin co-treated with bisphenol A] results in increased expression of ZNF2 mRNA (PMID 28628672)
- [INS protein co-treated with Dexamethasone co-treated with 1-Methyl-3-isobutylxanthine co-treated with Indomethacin co-treated with bisphenol A] results in increased expression of ZNF32 mRNA (PMID 28628672)
- [INS protein co-treated with Dexamethasone co-treated with 1-Methyl-3-isobutylxanthine co-treated with Indomethacin co-treated with bisphenol A] results in increased expression of ZNF33A mRNA (PMID 28628672)
- [INS protein co-treated with Dexamethasone co-treated with 1-Methyl-3-isobutylxanthine co-treated with Indomethacin co-treated with bisphenol A] results in increased expression of ZNF395 mRNA (PMID 28628672)
- [INS protein co-treated with Dexamethasone co-treated with 1-Methyl-3-isobutylxanthine co-treated with Indomethacin co-treated with bisphenol A] results in increased expression of ZNF397 mRNA (PMID 28628672)
- [INS protein co-treated with Dexamethasone co-treated with 1-Methyl-3-isobutylxanthine co-treated with Indomethacin co-treated with bisphenol A] results in increased expression of ZNF436 mRNA (PMID 28628672)
- [INS protein co-treated with Dexamethasone co-treated with 1-Methyl-3-isobutylxanthine co-treated with Indomethacin co-treated with bisphenol A] results in increased expression of ZNF572 mRNA (PMID 28628672)
- [INS protein co-treated with Dexamethasone co-treated with 1-Methyl-3-isobutylxanthine co-treated with Indomethacin co-treated with bisphenol A] results in increased expression of ZNF624 mRNA (PMID 28628672)
- [INS protein co-treated with Dexamethasone co-treated with 1-Methyl-3-isobutylxanthine co-treated with Indomethacin co-treated with bisphenol A] results in increased expression of ZNF689 mRNA (PMID 28628672)
- [INS protein co-treated with Dexamethasone co-treated with 1-Methyl-3-isobutylxanthine co-treated with Indomethacin co-treated with bisphenol A] results in increased expression of ZNF70 mRNA (PMID 28628672)
- [INS protein co-treated with Dexamethasone co-treated with 1-Methyl-3-isobutylxanthine co-treated with Indomethacin co-treated with bisphenol A] results in increased expression of ZNF713 mRNA (PMID 28628672)
- [INS protein co-treated with Dexamethasone co-treated with 1-Methyl-3-isobutylxanthine co-treated with Indomethacin co-treated with bisphenol A] results in increased expression of ZNF721 mRNA (PMID 28628672)
- [INS protein co-treated with Dexamethasone co-treated with 1-Methyl-3-isobutylxanthine co-treated with Indomethacin co-treated with bisphenol A] results in increased expression of ZNF821 mRNA (PMID 28628672)
- [INS protein co-treated with Dexamethasone co-treated with 1-Methyl-3-isobutylxanthine co-treated with Indomethacin co-treated with bisphenol A] results in increased expression of ZNF823 mRNA (PMID 28628672)
- [INS protein co-treated with Dexamethasone co-treated with 1-Methyl-3-isobutylxanthine co-treated with Indomethacin co-treated with bisphenol A] results in increased expression of ZNRF3 mRNA (PMID 28628672)
- [INS protein co-treated with Dexamethasone co-treated with 1-Methyl-3-isobutylxanthine co-treated with Indomethacin co-treated with bisphenol A] results in increased expression of ZRSR2P1 mRNA (PMID 28628672)
- [INS protein co-treated with Dexamethasone co-treated with 1-Methyl-3-isobutylxanthine co-treated with Indomethacin co-treated with bisphenol A] results in increased expression of ZSCAN21 mRNA (PMID 28628672)
- [INS protein co-treated with Dexamethasone co-treated with 1-Methyl-3-isobutylxanthine co-treated with Indomethacin co-treated with bisphenol A] results in increased expression of ZSCAN9 mRNA (PMID 28628672)
- [INS protein co-treated with Dexamethasone co-treated with 1-Methyl-3-isobutylxanthine co-treated with Indomethacin co-treated with bisphenol A] results in increased expression of ZSWIM3 mRNA (PMID 28628672)
- PPARG protein affects the reaction [Fulvestrant inhibits the reaction [bisphenol A inhibits the reaction [INS protein results in increased uptake of Glucose]]] (PMID 32623698)
- [Vitamin D co-treated with bisphenol A co-treated with 1-Methyl-3-isobutylxanthine co-treated with Dexamethasone co-treated with INS protein] affects the expression of LPL mRNA (PMID 33836827)
- [Vitamin D co-treated with bisphenol A co-treated with 1-Methyl-3-isobutylxanthine co-treated with Dexamethasone co-treated with INS protein] affects the expression of PPARG mRNA (PMID 33836827)
- [Vitamin D co-treated with bisphenol A co-treated with 1-Methyl-3-isobutylxanthine co-treated with Dexamethasone co-treated with INS protein] affects the expression of SREBF1 mRNA (PMID 33836827)
- [Vitamin D co-treated with bisphenol A co-treated with 1-Methyl-3-isobutylxanthine co-treated with Dexamethasone co-treated with INS protein] results in decreased expression of INSIG2 mRNA (PMID 33836827)
- [Vitamin D co-treated with bisphenol A co-treated with 1-Methyl-3-isobutylxanthine co-treated with Dexamethasone co-treated with INS protein] results in increased expression of SLC2A4 protein (PMID 33836827)
- [Vitamin D co-treated with bisphenol A co-treated with 1-Methyl-3-isobutylxanthine co-treated with Dexamethasone co-treated with INS protein] results in increased expression of VDR protein (PMID 33836827)
- bisphenol A inhibits the reaction [INS1 protein results in increased phosphorylation of INSR protein] (PMID 24349194)
- bisphenol A inhibits the reaction [INS1 protein results in increased phosphorylation of MAPK1 protein] (PMID 24349194)
